One subsystem of OptFlux repository model iCY1106, a genome-scale metabolic model of an organism that the file does not name: 8 reactions and 7 genes.

reaction | equation | compartment | EC | gene rule | PMID
Homoaconitate hydratase | 2-hydroxybutane-1,2,4-tricarboxylate <-> H2O + but-1-ene-1,2,4-tricarboxylate | mitochondrion | 4.2.1.36 | MA-139-331 | -
Homoaconitate hydratase | H2O + but-1-ene-1,2,4-tricarboxylate <-> homoisocitrate | mitochondrion | 4.2.1.36 | MA-139-331 | -
Homoisocitrate dehydrogenase | nad+ + homoisocitrate -> NADH + CO2 + 2-oxoadipate | mitochondrion | 1.1.1.87 | MA-213-175 | -
kynurenine-oxoglutarate transaminase | 2-oxoglutarate + l-kynurenine -> l-glutamate + 4-(2-aminophenyl)-2,4-dioxobutanoate | cytoplasm | 2.6.1.7 | MA-073-281 | -
Saccharopine dehydrogenase (NADP[c] +, L-glutamate forming) | H+ + NADPH + l-glutamate + l-2-aminoadipate 6-semialdehyde <-> H2O + NADP+ + l-saccharopine | cytoplasm | 1.5.1.10 | MA-323-77 | -
Saccharopine dehydrogenase (NAD[c] +, L-lysine forming) | H2O + nad+ + l-saccharopine <-> H+ + NADH + 2-oxoglutarate + l-lysine | cytoplasm | 1.5.1.7 | MA-072-32 | -
L-aminoadipate-semialdehyde dehydrogenase | nad+ + H2O + l-2-aminoadipate 6-semialdehyde <-> NADH + 2 H+ + l-2-aminoadipate | mitochondrion | 1.2.1.31 | (MA-297-168) or (MA-072-26) | -
L-aminoadipate-semialdehyde dehydrogenase | NADPH + 2 H+ + l-2-aminoadipate -> NADP+ + H2O + l-2-aminoadipate 6-semialdehyde | mitochondrion | 1.2.1.31 | (MA-297-168) or (MA-072-26) | -

Subsystem: Amino Acid Metabolism:Lysine biosynthesis